Pathway figure: PA signaling in plant cells induced by salt stress
Paper: Understanding of Plant Salt Tolerance Mechanisms and Application to Molecular Breeding. Yuxia Zhou, et al. Int J Mol Sci. 2024 Oct;25(20). PMC11507592, F6
Possible Homo sapiens genes, matched automatically to the figure's text: PDIA3, PLCB4, PLCB1, DGKB, DGUOK, DGKE, DGKA, DGKD, DGKG, DGKH, DGKQ, DGKZ, DGKI, DGKK, HSPG2, PLCE1, PLCZ1, PLCB2, PLCB3, PLCD1, PLCD3, PLCD4, PLCG1, PLCG2, PAK1, PAK2, PAK3, PAK4, PAK5, PAK6, GPLD1, PLD1, PLD2, PLD3, PLD4, PLD5, PLD6, PC

Caption: A model of PA signaling in plant cells induced by salt stress. Salt stress is detected at the cell membrane, activating the PLC and PLD signaling pathways. In the PLC pathway, PI is sequentially phosphorylated to form PIP and PIP2. Upon cleavage by PI-PLC, PIP2 is converted into DAG and IP3. DAG can then be transformed into PA in the presence of DGK, while IP3 diffuses into the cytoplasm and is further converted into IP6. IP6 plays a crucial role in the ABA signaling pathway, influencing the release of Ca2+ and subsequently modulating the expression of salt stress-responsive genes. In the PLD pathway, PA can be generated from the hydrolysis of PC by PLD or from the hydrolysis of both PC and PE by PLDα. Through the action of PAK, the resulting PA can induce the formation of DGPP, a signaling molecule in plant cells. Alternatively, MPK6 can bind to PA to activate SOS1 on the plasma membrane, facilitating the expulsion of Na+. MPK6 can also phosphorylate MAP65-1 bound to PA, enhancing microtubule polymerization in response to salt stress. Additionally, SnRK2.4 can promote salt tolerance in plants by binding to PA. PA, phosphatidic acid; PLC, phospholipase C; PLD, phospholipase D; PI, phosphoinositides; PIP, phosphatidylinositol 4-phosphate; PIP2, phosphatidylinositol 4,5-bisphosphate; DAG, diacylglycerol; IP3, inositol 1,4,5-triphosphate; DGK, diacylglycerol kinase; IP6, hexakisphosphate; PC, phosphatidylcholine; PE, phosphatidylcholine; PAK, PA kinase; DGPP, diacylglycerol pyrophosphate; MPK6, mitogen protein kinase 6; MAP65-1, microtubule-associated protein 65-1
